hsa-miR-548w
Homo sapiens, DIANA-TarBase

Experimentally supported targets (152):
ABHD2, ACSL4, ACTB, ADNP2, AKAP5, ANP32A, APAF1, ARFIP1, ARID3A, ARL6IP1, ARPP19, ATF7IP, ATP1B1, BACH1, BAX, BBS10, BCLAF1, BMP2K, CAPN2, CASP2, CBX3, CELF2, CEMIP2, CEP70, CGAS,
CIT, CPEB3, CPNE8, CREB3L2, CTNNB1, CTSC, DBNDD1, DCP1A, DCP2, DDIT4, DONSON, DUSP5, DUSP7, DVL3, E2F7, EAF1, ECHDC1, EID3, ENPP4, F13A1, FAM135A, FAM217B, FAM219B, FAM78A, FAM8A1,
FBXO21, FOXN2, FYTTD1, G3BP1, GFPT1, GNA13, GPALPP1, HIVEP2, HYCC1, IFI44L, IFT38, IRF1, ISOC1, ITGAE, ITGAV, ITGB8, KIAA0040, KLF13, KLHL36, KRAS, LIG4, LNPEP, LRP6, LSM8, LY75,
MAP3K20, MAPK6, MBNL1, MEF2A, MIDEAS, MIGA1, MMD, MTNAP1, MX1, MYLIP, NBN, NETO2, NIN, NUDT21, NUDT3, NUP155, NUP54, OAS2, OSTM1, PARP16, PBX3, PCGF5, PCNX4, PELI1, PHTF2,
PKN2, PPM1K, PPP1R27, PRDM1, PRRC1, PTEN, PUM2, QNG1, RALGAPB, RBBP9, RDX, RESF1, REV3L, RFX7, RIOK3, RNF125, RORA, RPA2, RPRD1A, SDE2, SIRT1, SLC15A4, SLC4A7, SOS1, SPATA13,
SPATS2, SPOPL, STK17B, STOM, STX6, SYNCRIP, SYNRG, TACC1, TLCD4, TMED4, TMEM214, TMPO, TP53INP1, TRA2B, TRERF1, TRIM59, TULP4, UBE2A, UBE4A, URB2, USP12, USP4, ZC3H12C, ZCCHC14, ZMAT3,
ZMYM5, ZNF148
